Protein: ACOX1 (acyl-CoA oxidase 1)
Organism: Homo sapiens
Source: PhosphoSitePlus regulatory sites
Protein type: EC 1.3.3.6; Lipid Metabolism - alpha-linolenic acid; Lipid Metabolism - fatty acid; Lipid Metabolism - unsaturated fatty acid biosynthesis; Oxidoreductase
UniProt: Q15067

Modified sites with a known effect (1):
- S26 phosphorylation: LTHILDGsPEKTRRR | domain Acyl-CoA_ox_N | function: protein stabilization; ubiquitination; phosphorylation; palmitoylation | process: carcinogenesis, inhibited; cell growth, inhibited; transcription, altered | note: induces CTNNB1 palmitoylation, regulates phosphorylation of downstream proteins and the DUSP14-ACOX1-PA-?-catenin signaling pathway | PMID 36878899
